Eif3k: innate immunity interactions
Curated in InnateDB. Organism: Mus musculus.

- Eed physically associates with Eif3k (physical association). coimmunoprecipitation, stem cell, embryo, PMID 24457600